Participants:
- a fatty acyl-CoA [fatty acyl-CoA(4−)]: CHEBI:77636; formula C22H31N7O17P3SR, charge -4; SMILES *C(=O)SCCNC(=O)CCNC(=O)[C@H](O)C(C)(C)COP(=O)([O-])OP(=O)([O-])OC[C@H]1O[C@@H](n2cnc3c(N)ncnc32)[C@H](O)[C@@H]1OP(=O)([O-])[O-]
- taurine [taurine zwitterion]: CHEBI:507393; formula C2H7NO3S, charge 0; SMILES [NH3+]CCS(=O)(=O)[O-]
- an N-fatty acyl-taurine [fatty acid-taurine conjugate(1−)]: CHEBI:132040; formula C3H5NO4SR, charge -1; SMILES *C(=O)NCCS(=O)(=O)[O-]
- CoA [coenzyme A(4−)]: CHEBI:57287; formula C21H32N7O16P3S, charge -4; SMILES CC(C)(COP(=O)([O-])OP(=O)([O-])OC[C@H]1O[C@@H](n2cnc3c(N)ncnc32)[C@H](O)[C@@H]1OP(=O)([O-])[O-])[C@@H](O)C(=O)NCCC(=O)NCCS
- H(+) [hydron]: CHEBI:15378; formula H, charge 1; SMILES [H+]
Reaction SMILES (left to right): *C(=O)SCCNC(=O)CCNC(=O)[C@H](O)C(C)(C)COP(=O)([O-])OP(=O)([O-])OC[C@H]1O[C@@H](N2C=NC3=C2N=CN=C3N)[C@H](O)[C@@H]1OP(=O)([O-])[O-].[NH3+]CCS(=O)(=O)[O-]>>*C(=O)NCCS(=O)(=O)[O-].CC(C)(COP(=O)([O-])OP(=O)([O-])OC[C@H]1O[C@@H](N2C=NC3=C2N=CN=C3N)[C@H](O)[C@@H]1OP(=O)([O-])[O-])[C@@H](O)C(=O)NCCC(=O)NCCS.[H+]
Status: approved, chemically balanced.

Literature: PMID:17116739

These participants make up RHEA:50092: a fatty acyl-CoA + taurine = an N-fatty acyl-taurine + CoA + H(+)
General form of 6 reaction(s):
- dodecanoyl-CoA + taurine = N-dodecanoyl-taurine + CoA + H(+) (RHEA:50100)
- tetradecanoyl-CoA + taurine = N-tetradecanoyl-taurine + CoA + H(+) (RHEA:50104)
- taurine + hexadecanoyl-CoA = N-hexadecanoyl-taurine + CoA + H(+) (RHEA:50108)
- taurine + octadecanoyl-CoA = N-octadecanoyl-taurine + CoA + H(+) (RHEA:50112)
- eicosanoyl-CoA + taurine = N-eicosanoyl-taurine + CoA + H(+) (RHEA:50116)
- tetracosanoyl-CoA + taurine = N-tetracosanoyl-taurine + CoA + H(+) (RHEA:50120)
